TAF4
Organism: Homo sapiens

Complexes listed under this subunit:
TAF4, ATF2 [KEGG-MEDICUS]
TAF4, ATF4 [KEGG-MEDICUS]
TAF4, CREB3 [KEGG-MEDICUS]
TAF4, CREB5 [KEGG-MEDICUS]
TAF4, CREB1 [KEGG-MEDICUS]
TAF4, ATF6B [KEGG-MEDICUS]
TAF4, CREB3L4 [KEGG-MEDICUS]
TAF4, CREB3L2 [KEGG-MEDICUS]
TAF4, CREB3L3 [KEGG-MEDICUS]
TAF4, CREB3L1 [KEGG-MEDICUS]